Caption: At the time of primary preleptotene spermatocytes in transit at the BTB, such as at stage VIII of the epithelial cycle, testosterone produced by Leydig cells in the interstitium enters the BTB microenvironment, which is known to promote BTB function, binds to androgen receptor to exert is effects or mediates its action via nongenomic pathway, such as c-Src and ERK (; ) (see left panel). This promotes the production of BTB proteins (e.g., claudin-11, occludin) (; ) for the assembling of ‘new’ TJ-fibrils behind a migrating primary preleptotene spermatocyte (see right panel). Furthermore, testosterone also appears to promote transcytosis of internalized integral membrane proteins, perhaps from the apical region to the basal region of the migrating spermatocytes to facilitate ‘new’ TJ-fibrils assembly (). Cytokines (e.g., TGF-β3, TNFα) released from Sertoli and germ cells also bind to their corresponding receptors at the BTB to activate the downstream signaling function, which, in turn, induces protein endocytosis at the ‘old’ BTB site above the migrating spermatocytes but targeted to degradation via the endosome-mediated pathway () (left panel). Thus, ‘new’ TJ-fibrils behind the migrating spermatocytes continue to maintain the immunological barrier while the ‘old’ TJ-fibrils above the spermatocytes in transit are disrupted to facilitate cell movement. This thus provides a novel mechanism to maintain the immunological barrier during the transit of primary preleptotene spermatocytes at the BTB.
Paper: An intracellular trafficking pathway in the seminiferous epithelium regulating spermatogenesis: A biochemical and molecular perspective. C. Yan Cheng, et al. Crit Rev Biochem Mol Biol. ;44(5):245-263. PMC2758293, F3
Pathway figure: An intracellular trafficking pathway in the seminiferous epithelium regulating spermatogenesis: A biochemical and molecular perspective
